AIM14 (SGD:S000003128)
GO-CAM causal activity model. Organism: Saccharomyces cerevisiae S288C.

Annotated activities:
- AIM14 acts in apoptotic process [PMID 22586098]
- AIM14 acts in regulation of actin cytoskeleton organization [PMID 22586098]
- AIM14 has superoxide-generating NAD(P)H oxidase activity [PMID 22586098]
Other statements:
- AIM14 (located in endoplasmic reticulum) [PMID 26928762]
- AIM14 (located in perinuclear endoplasmic reticulum) [PMID 22586098]